lysine--tRNA ligase
Rhea reaction RHEA:20792 (part 1 of 2)

Enzyme classification: EC 6.1.1.6, lysine--tRNA ligase
Equation: tRNA(Lys) + L-lysine + ATP = L-lysyl-tRNA(Lys) + AMP + diphosphate
Participants:
- tRNA(Lys): GENERIC:9697; reactive part AMP 3'-end residue (CHEBI:78442)
- L-lysine [L-lysinium(1+)]: CHEBI:32551; formula C6H15N2O2, charge 1; SMILES [NH3+]CCCC[C@H]([NH3+])C(=O)[O-]
- ATP [ATP(4−)]: CHEBI:30616; formula C10H12N5O13P3, charge -4; SMILES Nc1ncnc2c1ncn2[C@@H]1O[C@H](COP(=O)([O-])OP(=O)([O-])OP(=O)([O-])[O-])[C@@H](O)[C@H]1O
- L-lysyl-tRNA(Lys): GENERIC:9696; reactive part 3'-(L-lysyl)adenylyl group (CHEBI:78529)
- AMP [adenosine 5'-monophosphate(2−)]: CHEBI:456215; formula C10H12N5O7P, charge -2; SMILES Nc1ncnc2c1ncn2[C@@H]1O[C@H](COP(=O)([O-])[O-])[C@@H](O)[C@H]1O
- diphosphate [diphosphate(3−)]: CHEBI:33019; formula HO7P2, charge -3; SMILES O=P([O-])([O-])OP(=O)([O-])O
Reaction SMILES (left to right): *P(=O)([O-])OC[C@H]1O[C@@H](N2C=NC3=C(N)N=CN=C32)[C@H](O)[C@@H]1O.[NH3+]CCCC[C@H]([NH3+])C(=O)[O-].NC1=NC=NC2=C1N=CN2[C@@H]1O[C@H](COP(=O)([O-])OP(=O)([O-])OP(=O)([O-])[O-])[C@@H](O)[C@H]1O>>*P(=O)([O-])OC[C@H]1O[C@@H](N2C=NC3=C2N=CN=C3N)[C@H](O)[C@@H]1OC(=O)[C@@H]([NH3+])CCCC[NH3+].NC1=NC=NC2=C1N=CN2[C@@H]1O[C@H](COP(=O)([O-])[O-])[C@@H](O)[C@H]1O.O=P([O-])([O-])OP(=O)([O-])O
Status: approved, chemically balanced.
Gene Ontology function: GO:0004824 lysine-tRNA ligase activity
Cross-references: EcoCyc LYSINE--TRNA-LIGASE-RXN; MetaCyc LYSINE--TRNA-LIGASE-RXN; KEGG R03658
Comment: Multistep reaction: RHEA:78615 + RHEA:78619

Enzymes curated in Swiss-Prot (513 proteins, 496 organisms):
- Arabidopsis thaliana (Mouse-ear cress): OVA5, Lysine--tRNA ligase, chloroplastic/mitochondrial (Q9LJE2; curator inference); At3g11710, Lysine--tRNA ligase, cytoplasmic (Q9ZPI1; experimental; PMID:17425721)
- Cricetulus griseus (Chinese hamster) (Cricetulus barabensis griseus): KARS1, Lysine--tRNA ligase (P37879; experimental; PMID:11706011)
- Homo sapiens (Human): KARS1, Lysine--tRNA ligase (Q15046; experimental; PMID:18029264, PMID:23159739, PMID:9278442)
- Rattus norvegicus (Rat): Kars1, Lysine--tRNA ligase (Q5XIM7; experimental; PMID:6315704)
- Staphylococcus aureus: lysS, Lysine--tRNA ligase (Q53638; experimental; PMID:12069408)
- Acinetobacter baumannii (strain AB307-0294): lysS, Lysine--tRNA ligase (B7GXW0; by sequence model)
- Acinetobacter baumannii (strain ATCC 17978 / DSM 105126 / CIP 53.77 / LMG 1025 / NCDC KC755 / 5377): lysS, Lysine--tRNA ligase (A3M3D6; by sequence model)
- Acinetobacter baumannii (strain AYE): lysS, Lysine--tRNA ligase (B0V9L5; by sequence model)
- Acinetobacter baumannii (strain SDF): lysS, Lysine--tRNA ligase (B0VSE0; by sequence model)
- Acinetobacter baylyi (strain ATCC 33305 / BD413 / ADP1): lysS, Lysine--tRNA ligase (Q43990)
- Actinobacillus pleuropneumoniae serotype 3 (strain JL03): lysS, Lysine--tRNA ligase (B0BP90; by sequence model)
- Actinobacillus pleuropneumoniae serotype 5b (strain L20): lysS, Lysine--tRNA ligase (A3N0G9; by sequence model)
- Actinobacillus pleuropneumoniae serotype 7 (strain AP76): lysS, Lysine--tRNA ligase (B3H1E8; by sequence model)
- Actinobacillus succinogenes (strain ATCC 55618 / DSM 22257 / CCUG 43843 / 130Z): lysS, Lysine--tRNA ligase (A6VPH6; by sequence model)
- Aeromonas hydrophila subsp. hydrophila (strain ATCC 7966 / DSM 30187 / BCRC 13018 / CCUG 14551 / JCM 1027 / KCTC 2358 / NCIMB 9240 / NCTC 8049): lysS, Lysine--tRNA ligase (A0KNK7; by sequence model)
- Aeromonas salmonicida (strain A449): lysS, Lysine--tRNA ligase (A4SJK0; by sequence model)
- Aeropyrum pernix (strain ATCC 700893 / DSM 11879 / JCM 9820 / NBRC 100138 / K1): lysS, Lysine--tRNA ligase (Q9YFT9)
- Agrobacterium fabrum (strain C58 / ATCC 33970) (Agrobacterium tumefaciens (strain C58)): lysS, Lysine--tRNA ligase (Q8U7H6; by sequence model)
- Aliarcobacter butzleri (strain RM4018) (Arcobacter butzleri): lysS, Lysine--tRNA ligase (A8ESJ5; by sequence model)
- Aliivibrio fischeri (strain ATCC 700601 / ES114) (Vibrio fischeri): lysS, Lysine--tRNA ligase (Q5E7P8; by sequence model)
- Aliivibrio fischeri (strain MJ11) (Vibrio fischeri): lysS, Lysine--tRNA ligase (B5F9U5; by sequence model)
- Aliivibrio salmonicida (strain LFI1238) (Vibrio salmonicida (strain LFI1238)): lysS, Lysine--tRNA ligase (B6EMX2; by sequence model)
- Anaeromyxobacter dehalogenans (strain 2CP-C): lysS, Lysine--tRNA ligase (Q2IPX5; by sequence model)
- Anaeromyxobacter dehalogenans (strain ATCC BAA-258 / DSM 21875 / 2CP-1): lysS, Lysine--tRNA ligase (B8JFW2; by sequence model)
- Anaeromyxobacter sp. (strain K): lysS, Lysine--tRNA ligase (B4UGU5; by sequence model)
- Aquifex aeolicus (strain VF5): lysS, Lysine--tRNA ligase (O67258)
- Archaeoglobus fulgidus (strain ATCC 49558 / DSM 4304 / JCM 9628 / NBRC 100126 / VC-16): lysS, Lysine--tRNA ligase (O29052)
- Aromatoleum aromaticum (strain DSM 19018 / LMG 30748 / EbN1) (Azoarcus sp. (strain EbN1)): lysS, Lysine--tRNA ligase (Q5NY31; by sequence model)
- Aster yellows witches'-broom phytoplasma (strain AYWB): lysS, Lysine--tRNA ligase (Q2NJZ8; by sequence model)
- Azoarcus olearius: lysS, Lysine--tRNA ligase (A1K5J9; by sequence model)
- Azobacteroides pseudotrichonymphae genomovar. CFP2: lysS, Lysine--tRNA ligase (B6YRR7; by sequence model)
- Bacillus anthracis: lysS, Lysine--tRNA ligase (Q81VW3; by sequence model)
- Bacillus cereus (strain AH187): lysS, Lysine--tRNA ligase (B7HPY8; by sequence model)
- Bacillus cereus (strain AH820): lysS, Lysine--tRNA ligase (B7JK84; by sequence model)
- Bacillus cereus (strain ATCC 10987 / NRS 248): lysS, Lysine--tRNA ligase (Q73FD1; by sequence model)
- Bacillus cereus (strain ATCC 14579 / DSM 31 / CCUG 7414 / JCM 2152 / NBRC 15305 / NCIMB 9373 / NCTC 2599 / NRRL B-3711): lysS, Lysine--tRNA ligase (Q81J70; by sequence model)
- Bacillus cereus (strain B4264): lysS, Lysine--tRNA ligase (B7HJ16; by sequence model)
- Bacillus cereus (strain G9842): lysS, Lysine--tRNA ligase (B7ISY7; by sequence model)
- Bacillus cereus (strain ZK / E33L): lysS, Lysine--tRNA ligase (Q63HC2; by sequence model)
- Bacillus cytotoxicus (strain DSM 22905 / CIP 110041 / 391-98 / NVH 391-98): lysS, Lysine--tRNA ligase (A7GJY9; by sequence model)
- Bacillus mycoides (strain KBAB4) (Bacillus weihenstephanensis): lysS, Lysine--tRNA ligase (A9VN90; by sequence model)
- Bacillus subtilis (strain 168): lysS, Lysine--tRNA ligase (P37477)
- Bacillus thuringiensis (strain Al Hakam): lysS, Lysine--tRNA ligase (A0R8E9; by sequence model)
- Bacillus thuringiensis subsp. konkukian (strain 97-27): lysS, Lysine--tRNA ligase (Q6HPU0; by sequence model)
- Bacteroides fragilis (strain ATCC 25285 / DSM 2151 / CCUG 4856 / JCM 11019 / LMG 10263 / NCTC 9343 / Onslow / VPI 2553 / EN-2): lysS, Lysine--tRNA ligase (Q5L9E5; by sequence model)
- Bacteroides fragilis (strain YCH46): lysS, Lysine--tRNA ligase (Q64PM9; by sequence model)
- Bacteroides thetaiotaomicron (strain ATCC 29148 / DSM 2079 / JCM 5827 / CCUG 10774 / NCTC 10582 / VPI-5482 / E50): lysS, Lysine--tRNA ligase (Q8A5W4; by sequence model)
- Baumannia cicadellinicola subsp. Homalodisca coagulata: lysS, Lysine--tRNA ligase (Q1LTU4; by sequence model)
- Blochmanniella floridana: lysS, Lysine--tRNA ligase (Q7VRF5; by sequence model)
- Blochmanniella pennsylvanica (strain BPEN): lysS, Lysine--tRNA ligase (Q493E1; by sequence model)
- Bordetella bronchiseptica (strain ATCC BAA-588 / NCTC 13252 / RB50) (Alcaligenes bronchisepticus): lysS, Lysine--tRNA ligase (Q7WK46; by sequence model)
- Bordetella parapertussis (strain 12822 / ATCC BAA-587 / NCTC 13253): lysS, Lysine--tRNA ligase (Q7W8T6; by sequence model)
- Bordetella pertussis (strain Tohama I / ATCC BAA-589 / NCTC 13251): lysS, Lysine--tRNA ligase (Q7VZ37; by sequence model)
- Bordetella petrii (strain ATCC BAA-461 / DSM 12804 / CCUG 43448 / CIP 107267 / Se-1111R): lysS, Lysine--tRNA ligase (A9IQY2; by sequence model)
- Borrelia garinii subsp. bavariensis (strain ATCC BAA-2496 / DSM 23469 / PBi) (Borreliella bavariensis): lysS, Lysine--tRNA ligase (Q937U7; by sequence model)
- Borreliella afzelii (Borrelia afzelii): lysS, Lysine--tRNA ligase (Q937W6; by sequence model)
- Borreliella burgdorferi (strain ATCC 35210 / DSM 4680 / CIP 102532 / B31) (Borrelia burgdorferi): lysS, Lysine--tRNA ligase (O51603)
- Brucella melitensis biotype 1 (strain ATCC 23456 / CCUG 17765 / NCTC 10094 / 16M): lysS, Lysine--tRNA ligase (Q8YCM8; by sequence model)
- Brucella suis biovar 1 (strain 1330): lysS, Lysine--tRNA ligase (P59225; by sequence model)
- Buchnera aphidicola subsp. Acyrthosiphon pisum (strain APS) (Acyrthosiphon pisum symbiotic bacterium): lysS, Lysine--tRNA ligase (P57512)
- Buchnera aphidicola subsp. Baizongia pistaciae (strain Bp): lysS, Lysine--tRNA ligase (Q89AC5; by sequence model)
- Buchnera aphidicola subsp. Cinara cedri (strain Cc): lysS, Lysine--tRNA ligase (Q057G7; by sequence model)
- Buchnera aphidicola subsp. Schizaphis graminum (strain Sg): lysS, Lysine--tRNA ligase (Q8K9C5; by sequence model)
- Burkholderia ambifaria (strain ATCC BAA-244 / DSM 16087 / CCUG 44356 / LMG 19182 / AMMD) (Burkholderia cepacia (strain AMMD)): lysS, Lysine--tRNA ligase (Q0BDR2; by sequence model)
- Burkholderia ambifaria (strain MC40-6): lysS, Lysine--tRNA ligase (B1YT20; by sequence model)
- Burkholderia cenocepacia (strain ATCC BAA-245 / DSM 16553 / LMG 16656 / NCTC 13227 / J2315 / CF5610) (Burkholderia cepacia (strain J2315)): lysS, Lysine--tRNA ligase (B4EDB2; by sequence model)
- Burkholderia cenocepacia (strain HI2424): lysS, Lysine--tRNA ligase (A0K8P2; by sequence model)
- Burkholderia mallei (strain ATCC 23344): lysS, Lysine--tRNA ligase (Q62IZ9; by sequence model)
- Burkholderia mallei (strain NCTC 10229): lysS, Lysine--tRNA ligase (A2SAT3; by sequence model)
- Burkholderia mallei (strain NCTC 10247): lysS, Lysine--tRNA ligase (A3ML91; by sequence model)
- Burkholderia mallei (strain SAVP1): lysS, Lysine--tRNA ligase (A1V5L6; by sequence model)
- Burkholderia multivorans (strain ATCC 17616 / 249): lysS, Lysine--tRNA ligase (A9AGV1; by sequence model)
- Burkholderia orbicola (strain AU 1054): lysS, Lysine--tRNA ligase (Q1BHT1; by sequence model)
- Burkholderia orbicola (strain MC0-3): lysS, Lysine--tRNA ligase (B1JUZ7; by sequence model)
- Burkholderia pseudomallei (strain 1106a): lysS, Lysine--tRNA ligase (A3NX27; by sequence model)
- Burkholderia pseudomallei (strain 1710b): lysS, Lysine--tRNA ligase (Q3JQP3; by sequence model)
- Burkholderia pseudomallei (strain 668): lysS, Lysine--tRNA ligase (A3NB96; by sequence model)
- Burkholderia pseudomallei (strain K96243): lysS, Lysine--tRNA ligase (Q63SN9; by sequence model)
- Burkholderia thailandensis (strain ATCC 700388 / DSM 13276 / CCUG 48851 / CIP 106301 / E264): lysS, Lysine--tRNA ligase (Q2SXD6; by sequence model)
- Burkholderia vietnamiensis (strain G4 / LMG 22486) (Burkholderia cepacia (strain R1808)): lysS, Lysine--tRNA ligase (A4JFZ6; by sequence model)
- Caenorhabditis elegans: kars-1, Lysine--tRNA ligase (Q22099)
- Caldanaerobacter subterraneus subsp. tengcongensis (strain DSM 15242 / JCM 11007 / NBRC 100824 / MB4) (Thermoanaerobacter tengcongensis): lysS, Lysine--tRNA ligase (Q8R7N1; by sequence model)
- Campylobacter hominis (strain ATCC BAA-381 / DSM 21671 / CCUG 45161 / LMG 19568 / NCTC 13146 / CH001A): lysS, Lysine--tRNA ligase (A7I3S8; by sequence model)
- Campylobacter jejuni (strain RM1221): lysS, Lysine--tRNA ligase (Q5HW66; by sequence model)
- Campylobacter jejuni subsp. doylei (strain ATCC BAA-1458 / RM4099 / 269.97): lysS, Lysine--tRNA ligase (A7H4X7; by sequence model)
- Campylobacter jejuni subsp. jejuni serotype O:2 (strain ATCC 700819 / NCTC 11168): lysS, Lysine--tRNA ligase (P41258)
- Campylobacter jejuni subsp. jejuni serotype O:23/36 (strain 81-176): lysS, Lysine--tRNA ligase (A1VYC1; by sequence model)
- Campylobacter jejuni subsp. jejuni serotype O:6 (strain 81116 / NCTC 11828): lysS, Lysine--tRNA ligase (A8FKI8; by sequence model)
- Campylobacter upsaliensis: lysS, Lysine--tRNA ligase (Q46464)
- Carboxydothermus hydrogenoformans (strain ATCC BAA-161 / DSM 6008 / Z-2901): lysS, Lysine--tRNA ligase (Q3A9M2; by sequence model)
- Caulobacter sp. (strain K31): lysS, Lysine--tRNA ligase (B0T2A6; by sequence model)
- Caulobacter vibrioides (strain ATCC 19089 / CIP 103742 / CB 15) (Caulobacter crescentus): lysS, Lysine--tRNA ligase (Q9ABY6; by sequence model)
- Caulobacter vibrioides (strain NA1000 / CB15N) (Caulobacter crescentus): lysS, Lysine--tRNA ligase (B8GXH3; by sequence model)
- Cenarchaeum symbiosum: lysS, Lysine--tRNA ligase (P0CW89)
- Cenarchaeum symbiosum (strain A): lysS, Lysine--tRNA ligase (P0CW90)
- Chlamydia abortus (strain DSM 27085 / S26/3) (Chlamydophila abortus): lysS, Lysine--tRNA ligase (Q5L545; by sequence model)
- Chlamydia caviae (strain ATCC VR-813 / DSM 19441 / 03DC25 / GPIC) (Chlamydophila caviae): lysS, Lysine--tRNA ligase (Q821U6; by sequence model)
- Chlamydia felis (strain Fe/C-56) (Chlamydophila felis): lysS, Lysine--tRNA ligase (Q255U2; by sequence model)
- Chlamydia muridarum (strain MoPn / Nigg): lysS, Lysine--tRNA ligase (Q9PLE1)
- Chlamydia pneumoniae (Chlamydophila pneumoniae): lysS, Lysine--tRNA ligase (Q9Z6X5)
- Chlamydia trachomatis serovar A (strain ATCC VR-571B / DSM 19440 / HAR-13): lysS, Lysine--tRNA ligase (Q3KKR1; by sequence model)
- Chlamydia trachomatis serovar D (strain ATCC VR-885 / DSM 19411 / UW-3/Cx): lysS, Lysine--tRNA ligase (O84786)
- Chlamydia trachomatis serovar L2 (strain ATCC VR-902B / DSM 19102 / 434/Bu): lysS, Lysine--tRNA ligase (B0B907; by sequence model)
- Chlamydia trachomatis serovar L2b (strain UCH-1/proctitis): lysS, Lysine--tRNA ligase (B0BAN6; by sequence model)
- Chlorobaculum parvum (strain DSM 263 / NCIMB 8327) (Chlorobium vibrioforme subsp. thiosulfatophilum): lysS, Lysine--tRNA ligase (B3QMN9; by sequence model)
- Chlorobaculum tepidum (strain ATCC 49652 / DSM 12025 / NBRC 103806 / TLS) (Chlorobium tepidum): lysS, Lysine--tRNA ligase (Q8KCM7; by sequence model)
- Chlorobium chlorochromatii (strain CaD3): lysS, Lysine--tRNA ligase (Q3ARD7; by sequence model)
- Chlorobium luteolum (strain DSM 273 / BCRC 81028 / 2530) (Pelodictyon luteolum): lysS, Lysine--tRNA ligase (Q3B365; by sequence model)
- Chloroflexus aurantiacus (strain ATCC 29366 / DSM 635 / J-10-fl): lysS, Lysine--tRNA ligase (A9WK04; by sequence model)
- Christiangramia forsetii (strain DSM 17595 / CGMCC 1.15422 / KT0803) (Gramella forsetii): lysS, Lysine--tRNA ligase (A0M5H8; by sequence model)
- Chromobacterium violaceum (strain ATCC 12472 / DSM 30191 / JCM 1249 / CCUG 213 / NBRC 12614 / NCIMB 9131 / NCTC 9757 / MK): lysS, Lysine--tRNA ligase (Q7NZ62; by sequence model)
- Chromohalobacter israelensis (strain ATCC BAA-138 / DSM 3043 / CIP 106854 / NCIMB 13768 / 1H11) (Chromohalobacter salexigens): lysS, Lysine--tRNA ligase (Q1QT66; by sequence model)
- Citrobacter koseri (strain ATCC BAA-895 / CDC 4225-83 / SGSC4696): lysS, Lysine--tRNA ligase (A8AP96; by sequence model)
- Cladosporium cladosporioides: cla4, Lysine--tRNA ligase cla4 (A0A120HYZ1; by similarity)
- Clostridium acetobutylicum (strain ATCC 824 / DSM 792 / JCM 1419 / IAM 19013 / LMG 5710 / NBRC 13948 / NRRL B-527 / VKM B-1787 / 2291 / W): lysS, Lysine--tRNA ligase (Q97EB7; by sequence model)
- Clostridium botulinum (strain ATCC 19397 / Type A): lysS, Lysine--tRNA ligase (A7FZA5; by sequence model)
- Clostridium botulinum (strain Hall / ATCC 3502 / NCTC 13319 / Type A): lysS, Lysine--tRNA ligase (A5I7P4; by sequence model)
- Clostridium botulinum (strain Langeland / NCTC 10281 / Type F): lysS, Lysine--tRNA ligase (A7GJB3; by sequence model)
- Clostridium botulinum (strain Loch Maree / Type A3): lysS, Lysine--tRNA ligase (B1KTC1; by sequence model)
- Clostridium botulinum (strain Okra / Type B1): lysS, Lysine--tRNA ligase (B1IGJ2; by sequence model)
- Clostridium kluyveri (strain ATCC 8527 / DSM 555 / NBRC 12016 / NCIMB 10680 / K1): lysS, Lysine--tRNA ligase (A5N4L1; by sequence model)
- Clostridium novyi (strain NT): lysS, Lysine--tRNA ligase (A0PXN4; by sequence model)
- Clostridium perfringens (strain 13 / Type A): lysS, Lysine--tRNA ligase (Q8XHL8; by sequence model)
- Clostridium perfringens (strain ATCC 13124 / DSM 756 / JCM 1290 / NCIMB 6125 / NCTC 8237 / Type A): lysS, Lysine--tRNA ligase (Q0TMI7; by sequence model)
- Clostridium perfringens (strain SM101 / Type A): lysS, Lysine--tRNA ligase (Q0SQ86; by sequence model)
- Clostridium tetani (strain Massachusetts / E88): lysS, Lysine--tRNA ligase (Q899G7; by sequence model)
- Colwellia psychrerythraea (strain 34H / ATCC BAA-681) (Vibrio psychroerythus): lysS, Lysine--tRNA ligase (Q47WT5; by sequence model)
- Coxiella burnetii (strain CbuG_Q212) (Coxiella burnetii (strain Q212)): lysS, Lysine--tRNA ligase (B6J1P6; by sequence model)
- Coxiella burnetii (strain CbuK_Q154) (Coxiella burnetii (strain Q154)): lysS, Lysine--tRNA ligase (B6J8K2; by sequence model)
- Coxiella burnetii (strain Dugway 5J108-111): lysS, Lysine--tRNA ligase (A9KEG1; by sequence model)
- Coxiella burnetii (strain RSA 331 / Henzerling II): lysS, Lysine--tRNA ligase (A9NBP7; by sequence model)
- Coxiella burnetii (strain RSA 493 / Nine Mile phase I): lysS, Lysine--tRNA ligase (Q83E97; by sequence model)
- Cronobacter sakazakii (strain ATCC BAA-894) (Enterobacter sakazakii): lysS, Lysine--tRNA ligase (A7MR65; by sequence model)
- Cupriavidus metallidurans (strain ATCC 43123 / DSM 2839 / NBRC 102507 / CH34) (Ralstonia metallidurans): lysS, Lysine--tRNA ligase (Q1LPK6; by sequence model)
- Cupriavidus necator (strain ATCC 17699 / DSM 428 / KCTC 22496 / NCIMB 10442 / H16 / Stanier 337) (Ralstonia eutropha): lysS, Lysine--tRNA ligase (Q0KCG3; by sequence model)
- Cupriavidus pinatubonensis (strain JMP 134 / LMG 1197) (Cupriavidus necator (strain JMP 134)): lysS, Lysine--tRNA ligase (Q473I5; by sequence model)
- Cupriavidus taiwanensis (strain DSM 17343 / BCRC 17206 / CCUG 44338 / CIP 107171 / LMG 19424 / R1) (Ralstonia taiwanensis (strain LMG 19424)): lysS, Lysine--tRNA ligase (B3R478; by sequence model)
- Dechloromonas aromatica (strain RCB): lysS, Lysine--tRNA ligase (Q47C53; by sequence model)
- Dehalococcoides mccartyi (strain ATCC BAA-2100 / JCM 16839 / KCTC 5957 / BAV1): lysS, Lysine--tRNA ligase (A5FRN5; by sequence model)
- Dehalococcoides mccartyi (strain ATCC BAA-2266 / KCTC 15142 / 195) (Dehalococcoides ethenogenes (strain 195)): lysS, Lysine--tRNA ligase (Q3Z8X9; by sequence model)
- Dehalococcoides mccartyi (strain CBDB1): lysS, Lysine--tRNA ligase (Q3ZWX9; by sequence model)
- Deinococcus radiodurans (strain ATCC 13939 / DSM 20539 / JCM 16871 / CCUG 27074 / LMG 4051 / NBRC 15346 / NCIMB 9279 / VKM B-1422 / R1): lysS, Lysine--tRNA ligase (Q9RXE1)
- Dichelobacter nodosus (strain VCS1703A): lysS, Lysine--tRNA ligase (A5EY50; by sequence model)
- Ectopseudomonas mendocina (strain ymp) (Pseudomonas mendocina): lysS, Lysine--tRNA ligase (A4XXQ6; by sequence model)
- Edwardsiella ictaluri (strain 93-146): lysS, Lysine--tRNA ligase (C5BAR6; by sequence model)
- Encephalitozoon cuniculi (strain GB-M1) (Microsporidian parasite): ECU04_0580, Probable lysine--tRNA ligase, cytoplasmic (Q8SS56)
- Enterobacter sp. (strain 638): lysS, Lysine--tRNA ligase (A4WE42; by sequence model)
- Enterococcus faecalis (strain ATCC 700802 / V583): lysS, Lysine--tRNA ligase (Q839A8; by sequence model)
- Enterocytozoon bieneusi (strain H348) (Microsporidian parasite): EBI_25548, Probable lysine--tRNA ligase, cytoplasmic (A9CS74)
- Erwinia tasmaniensis (strain DSM 17950 / CFBP 7177 / CIP 109463 / NCPPB 4357 / Et1/99): lysS, Lysine--tRNA ligase (B2VF45; by sequence model)
- Escherichia coli (strain K12): lysS, Lysine--tRNA ligase (P0A8N3); lysU, Lysine--tRNA ligase, heat inducible (P0A8N5)
- Escherichia coli O157:H7: lysU, Lysine--tRNA ligase, heat inducible (P0A8N6); lysS, Lysine--tRNA ligase (Q8XD57; by sequence model)
- Escherichia coli O6:H1 (strain CFT073 / ATCC 700928 / UPEC): lysS, Lysine--tRNA ligase (P0A8N4); lysU, Lysine--tRNA ligase, heat inducible (Q8FAT5; by sequence model)
- Fervidobacterium nodosum (strain ATCC 35602 / DSM 5306 / Rt17-B1): lysS, Lysine--tRNA ligase (A7HM68; by sequence model)
- Fusobacterium nucleatum subsp. nucleatum (strain ATCC 25586 / DSM 15643 / BCRC 10681 / CIP 101130 / JCM 8532 / KCTC 2640 / LMG 13131 / VPI 4355): lysS, Lysine--tRNA ligase (Q8RG52; by sequence model)
- Geobacillus stearothermophilus (Bacillus stearothermophilus): lysS, Lysine--tRNA ligase (Q9RHV9)
- Gloeobacter violaceus (strain ATCC 29082 / PCC 7421): lysS, Lysine--tRNA ligase (Q7NG18; by sequence model)
- Gordonia bronchialis (strain ATCC 25592 / DSM 43247 / BCRC 13721 / JCM 3198 / KCTC 3076 / NBRC 16047 / NCTC 10667) (Rhodococcus bronchialis): lysX, Lysylphosphatidylglycerol biosynthesis bifunctional protein LysX (D0LB45)
- Haemophilus ducreyi (strain 35000HP / ATCC 700724): lysS, Lysine--tRNA ligase (Q7VLU5; by sequence model)
- Haemophilus influenzae (strain 86-028NP): lysS, Lysine--tRNA ligase (Q4QL88; by sequence model)
- Haemophilus influenzae (strain ATCC 51907 / DSM 11121 / KW20 / Rd): lysS, Lysine--tRNA ligase (P43825)
- Haemophilus influenzae (strain PittEE): lysS, Lysine--tRNA ligase (A5UCQ0; by sequence model)
- Haemophilus influenzae (strain PittGG): lysS, Lysine--tRNA ligase (A5UIX4; by sequence model)
- Hahella chejuensis (strain KCTC 2396): lysS, Lysine--tRNA ligase (Q2SL47; by sequence model)
- Halalkalibacterium halodurans (strain ATCC BAA-125 / DSM 18197 / FERM 7344 / JCM 9153 / C-125) (Bacillus halodurans): lysS, Lysine--tRNA ligase (Q9KGG4)
- Haloarcula marismortui (strain ATCC 43049 / DSM 3752 / JCM 8966 / VKM B-1809) (Halobacterium marismortui): lysS, Lysine--tRNA ligase (Q5UXX4; by sequence model)
- Halobacterium salinarum (strain ATCC 700922 / JCM 11081 / NRC-1) (Halobacterium halobium): lysS, Lysine--tRNA ligase (Q9HNN7; by sequence model)
- Helicobacter acinonychis (strain Sheeba): lysS, Lysine--tRNA ligase (Q17YS1; by sequence model)
- Helicobacter hepaticus (strain ATCC 51449 / 3B1): lysS, Lysine--tRNA ligase (Q7VFL0; by sequence model)
- Helicobacter pylori (strain ATCC 700392 / 26695) (Campylobacter pylori): lysS, Lysine--tRNA ligase (P56126)
- Helicobacter pylori (strain DSM 105292 / G27): lysS, Lysine--tRNA ligase (B5Z9V6; by sequence model)
- Helicobacter pylori (strain HPAG1): lysS, Lysine--tRNA ligase (Q1CUX6; by sequence model)
- Helicobacter pylori (strain J99 / ATCC 700824) (Campylobacter pylori J99): lysS, Lysine--tRNA ligase (Q9ZMP8)
- Helicobacter pylori (strain P12): lysS, Lysine--tRNA ligase (B6JPT1; by sequence model)
- Helicobacter pylori (strain Shi470): lysS, Lysine--tRNA ligase (B2US13; by sequence model)
- Herminiimonas arsenicoxydans: lysS, Lysine--tRNA ligase (A4G778; by sequence model)
- Herpetosiphon aurantiacus (strain ATCC 23779 / DSM 785 / 114-95): lysS, Lysine--tRNA ligase (A9B5T5; by sequence model)
- Histophilus somni (strain 2336) (Haemophilus somnus): lysS, Lysine--tRNA ligase (B0URW9; by sequence model)
- Idiomarina loihiensis (strain ATCC BAA-735 / DSM 15497 / L2-TR): lysS, Lysine--tRNA ligase (Q5QYV9; by sequence model)
- Janthinobacterium sp. (strain Marseille) (Minibacterium massiliensis): lysS, Lysine--tRNA ligase (A6SXF3; by sequence model)
- Kineococcus radiotolerans (strain ATCC BAA-149 / DSM 14245 / SRS30216): lysS, Lysine--tRNA ligase (A6W5H6; by sequence model)
- Lactiplantibacillus plantarum (strain ATCC BAA-793 / NCIMB 8826 / WCFS1) (Lactobacillus plantarum): lysS, Lysine--tRNA ligase (Q88Z28; by sequence model)
- Lactococcus lactis subsp. cremoris (strain MG1363): lysS, Lysine--tRNA ligase (A2RIA0; by sequence model)
- Lactococcus lactis subsp. cremoris (strain SK11): lysS, Lysine--tRNA ligase (Q031U8; by sequence model)
- Lactococcus lactis subsp. lactis (strain IL1403) (Streptococcus lactis): lysS, Lysine--tRNA ligase (Q9CII7; by sequence model)
- Laribacter hongkongensis (strain HLHK9): lysS, Lysine--tRNA ligase (C1DB68; by sequence model)
- Latilactobacillus sakei subsp. sakei (strain 23K) (Lactobacillus sakei subsp. sakei): lysS, Lysine--tRNA ligase (Q38V83; by sequence model)
- Legionella pneumophila (strain Corby): lysS, Lysine--tRNA ligase (A5ICT2; by sequence model)
- Legionella pneumophila (strain Lens): lysS, Lysine--tRNA ligase (Q5WVS0; by sequence model)
- Legionella pneumophila (strain Paris): lysS, Lysine--tRNA ligase (Q5X4D5; by sequence model)
- Legionella pneumophila subsp. pneumophila (strain Philadelphia 1 / ATCC 33152 / DSM 7513): lysS, Lysine--tRNA ligase (Q5ZUL6; by sequence model)
- Leptospira borgpetersenii serovar Hardjo-bovis (strain JB197): lysS, Lysine--tRNA ligase (Q04SM4; by sequence model)
- Leptospira borgpetersenii serovar Hardjo-bovis (strain L550): lysS, Lysine--tRNA ligase (Q050Q1; by sequence model)
- Leptospira interrogans serogroup Icterohaemorrhagiae serovar Lai (strain 56601): lysS, Lysine--tRNA ligase (Q8F4P5; by sequence model)
- Leptospira interrogans serogroup Icterohaemorrhagiae serovar copenhageni (strain Fiocruz L1-130): lysS, Lysine--tRNA ligase (Q72R38; by sequence model)
- Leuconostoc citreum (strain KM20): lysS, Lysine--tRNA ligase (B1MVJ0; by sequence model)
- Leuconostoc mesenteroides subsp. mesenteroides (strain ATCC 8293 / DSM 20343 / BCRC 11652 / CCM 1803 / JCM 6124 / NCDO 523 / NBRC 100496 / NCIMB 8023 / NCTC 12954 / NRRL B-1118 / 37Y): lysS, Lysine--tRNA ligase (Q03Z44; by sequence model)
- Limosilactobacillus fermentum (strain NBRC 3956 / LMG 18251) (Lactobacillus fermentum): lysS, Lysine--tRNA ligase (B2GA78; by sequence model)
- Listeria innocua serovar 6a (strain ATCC BAA-680 / CLIP 11262): lysS, Lysine--tRNA ligase (Q92F47; by sequence model)
- Listeria monocytogenes serotype 4b (strain F2365): lysS, Lysine--tRNA ligase (Q724I4; by sequence model)
- Listeria monocytogenes serovar 1/2a (strain ATCC BAA-679 / EGD-e): lysS, Lysine--tRNA ligase (Q8YAB8; by sequence model)
- Listeria welshimeri serovar 6b (strain ATCC 35897 / DSM 20650 / CCUG 15529 / CIP 8149 / NCTC 11857 / SLCC 5334 / V8): lysS, Lysine--tRNA ligase (A0AF28; by sequence model)
- Lysinibacillus sphaericus (strain C3-41): lysS, Lysine--tRNA ligase (B1HSY5; by sequence model)
- Magnetococcus marinus (strain ATCC BAA-1437 / JCM 17883 / MC-1): lysS, Lysine--tRNA ligase (A0L6F7; by sequence model)
- Malacoplasma penetrans (strain HF-2) (Mycoplasma penetrans): lysS, Lysine--tRNA ligase (Q8EUS8; by sequence model)
- Mannheimia succiniciproducens (strain KCTC 0769BP / MBEL55E): lysS, Lysine--tRNA ligase (Q65SB0; by sequence model)
- Mesomycoplasma hyopneumoniae (strain 7448) (Mycoplasma hyopneumoniae): lysS, Lysine--tRNA ligase (Q4A8F8; by sequence model)
- Mesomycoplasma hyopneumoniae (strain J / ATCC 25934 / NCTC 10110) (Mycoplasma hyopneumoniae): lysS, Lysine--tRNA ligase (Q4AAC7; by sequence model)
- Mesorhizobium japonicum (strain LMG 29417 / CECT 9101 / MAFF 303099) (Mesorhizobium loti (strain MAFF 303099)): lysS, Lysine--tRNA ligase (Q98BC8; by sequence model)
- Metamycoplasma arthritidis (strain 158L3-1) (Mycoplasma arthritidis): lysS, Lysine--tRNA ligase (B3PNH7; by sequence model)
- Metamycoplasma hominis (strain ATCC 23114 / DSM 25592 / NBRC 14850 / NCTC 10111 / PG21) (Mycoplasma hominis): lysS, Lysine--tRNA ligase (P46191)
- Methanocaldococcus jannaschii (strain ATCC 43067 / DSM 2661 / JAL-1 / JCM 10045 / NBRC 100440) (Methanococcus jannaschii): lysS, Lysine--tRNA ligase (Q57959)
- Methanococcus maripaludis (Methanococcus deltae): lysS, Lysine--tRNA ligase (P0CW66)
- Methanococcus maripaludis (strain DSM 14266 / JCM 13030 / NBRC 101832 / S2 / LL): lysS, Lysine--tRNA ligase (P0CW67)
- Methanoculleus marisnigri (strain ATCC 35101 / DSM 1498 / JR1): lysS, Lysine--tRNA ligase (A3CY14; by sequence model)
- Methanopyrus kandleri (strain AV19 / DSM 6324 / JCM 9639 / NBRC 100938): lysS, Lysine--tRNA ligase (Q8TWP6; by sequence model)
- Methanosarcina acetivorans (strain ATCC 35395 / DSM 2834 / JCM 12185 / C2A): lysS2, Lysine--tRNA ligase 2 (Q8TSN5; by sequence model); lysS1, Lysine--tRNA ligase 1 (Q8TTA3; by sequence model)
- Methanosarcina barkeri: lysS, Lysine--tRNA ligase (Q9C4B7; by sequence model)
- Methanosarcina barkeri (strain Fusaro / DSM 804): lysS, Lysine--tRNA ligase (Q46CD2; by sequence model)
- Methanosarcina mazei (strain ATCC BAA-159 / DSM 3647 / Goe1 / Go1 / JCM 11833 / OCM 88) (Methanosarcina frisia): lysS2, Lysine--tRNA ligase 2 (Q8PVP6; by sequence model); lysS1, Lysine--tRNA ligase 1 (Q8PWA0; by sequence model)
- Methanosphaera stadtmanae (strain ATCC 43021 / DSM 3091 / JCM 11832 / MCB-3): lysS, Lysine--tRNA ligase (Q2NHG8; by sequence model)
- Methanospirillum hungatei JF-1 (strain ATCC 27890 / DSM 864 / NBRC 100397 / JF-1): lysS, Lysine--tRNA ligase (Q2FSN8; by sequence model)
- Methanothermobacter thermautotrophicus (strain ATCC 29096 / DSM 1053 / JCM 10044 / NBRC 100330 / Delta H) (Methanobacterium thermoautotrophicum): lysS, Lysine--tRNA ligase (O27585)
- Methylibium petroleiphilum (strain ATCC BAA-1232 / LMG 22953 / PM1): lysS, Lysine--tRNA ligase (A2SDC3; by sequence model)
- Methylobacillus flagellatus (strain ATCC 51484 / DSM 6875 / VKM B-1610 / KT): lysS, Lysine--tRNA ligase (Q1H372; by sequence model)
- Moorella thermoacetica (strain ATCC 39073 / JCM 9320): lysS, Lysine--tRNA ligase (Q2RM49; by sequence model)
- Mus musculus (Mouse): Kars1, Lysine--tRNA ligase (Q99MN1; by similarity)
- Mycobacterium avium (strain 104): lysX, Lysylphosphatidylglycerol biosynthesis bifunctional protein LysX (A0QHC4)
- Mycobacterium bovis (strain ATCC BAA-935 / AF2122/97): lysS1, Lysine--tRNA ligase 1 (P67608); lysX, Lysylphosphatidylglycerol biosynthesis bifunctional protein LysX (Q7VEV7)
- Mycobacterium bovis (strain BCG / Pasteur 1173P2): lysX, Lysylphosphatidylglycerol biosynthesis bifunctional protein LysX (A1KJ57); lysS, Lysine--tRNA ligase (A1KPT4; by sequence model)
- Mycobacterium bovis (strain BCG / Tokyo 172 / ATCC 35737 / TMC 1019): lysS, Lysine--tRNA ligase (C1AI57; by sequence model); lysX, Lysylphosphatidylglycerol biosynthesis bifunctional protein LysX (C1ANR3)
- Mycobacterium leprae (strain Br4923): lysX, Lysylphosphatidylglycerol biosynthesis bifunctional protein LysX (B8ZRJ4)
- Mycobacterium leprae (strain TN): lysS, Lysine--tRNA ligase (P46861); lysX, Lysylphosphatidylglycerol biosynthesis bifunctional protein LysX (Q9CC23)
- Mycobacterium marinum (strain ATCC BAA-535 / M): lysX, Lysylphosphatidylglycerol biosynthesis bifunctional protein LysX (B2HR11)
- Mycobacterium sp. (strain JLS): lysX, Lysylphosphatidylglycerol biosynthesis bifunctional protein LysX (A3Q0V0)
- Mycobacterium sp. (strain KMS): lysX, Lysylphosphatidylglycerol biosynthesis bifunctional protein LysX (A1UHB3)
- Mycobacterium sp. (strain MCS): lysX, Lysylphosphatidylglycerol biosynthesis bifunctional protein LysX (Q1B7P4)
- Mycobacterium tuberculosis (strain ATCC 25177 / H37Ra): lysX, Lysylphosphatidylglycerol biosynthesis bifunctional protein LysX (A5U2Z7); lysS, Lysine--tRNA ligase (A5U8S4; by sequence model)
- Mycobacterium tuberculosis (strain ATCC 25618 / H37Rv): lysX, Lysylphosphatidylglycerol biosynthesis bifunctional protein LysX (P9WFU7); lysS1, Lysine--tRNA ligase 1 (P9WFU9)
- Mycobacterium tuberculosis (strain CDC 1551 / Oshkosh): lysX, Lysylphosphatidylglycerol biosynthesis bifunctional protein LysX (P9WFU6); lysS1, Lysine--tRNA ligase 1 (P9WFU8)
